CaMK IV-mediated phosphorylation of CREB

Organism: Homo sapiens
Source: Reactome R-HSA-111932

The Ca2+-calmodulin-dependent protein kinase (CaM kinase) cascade includes three kinases: CaM-kinase kinase (CaMKK); and the CaM kinases CaMKI and CaMKIV, which are phosphorylated and activated by CaMKK. Members of this cascade respond to elevation of intracellular Ca2+ levels. CaMKK and CaMKIV localize both to the nucleus and to the cytoplasm, whereas CaMKI is only cytosolic. Nuclear CaMKIV regulates transcription through phosphorylation of several transcription factors, including CREB. In the cytoplasm, there is extensive cross-talk between CaMKK, CaMKIV and other signaling cascades, including those that involve the cAMP-dependent kinase (PKA), MAP kinases and protein kinase B (PKB/Akt).
References, PMID: 10366852

Parent pathway: Calmodulin induced events

Steps in order:

(1) CaMKII binds activated calmodulin
Equation: 12 CALM1:4xCa2+ + CAMK2 dodecamer => CaMKII dodecamer:CALM1:4xCa2+
Compartment: cytosol
CaMKII is fully activated upon binding to the complex of calcium and calmodulin (CALM1:4xCa2+), which forms upon influx of calcium ions through activated NMDA receptors. Autophosphorylation increases the affinity of CaMKII for the active calmodulin (CALM1:4xCa2+) (Meyer et al. 1992).
Where:
  CALM1:4xCa2+ = complex of 4 Ca2+, CALM1
  CAMK2 dodecamer = complex of 12 CAMK2A,CAMK2B,(CAMK2D,CAMK2G)
  CAMK2A,CAMK2B,(CAMK2D,CAMK2G) = any of CAMK2A, CAMK2B, CAMK2D, CAMK2G
  CaMKII dodecamer:CALM1:4xCa2+ = complex of 12 CALM1:4xCa2+, CAMK2 dodecamer
References, PMID: 1317063
Follows, from another pathway: Calcium binds calmodulin (in Inactivation, recovery and regulation of the phototransduction cascade)
Followed by: step 2

(2) CaMKII autophosphorylates
Equation: CaMKII dodecamer:CALM1:4xCa2+ + 12 ATP => p-T286-CaMKII dodecamer:CALM1:4xCa2+ + 12 ADP
Compartment: cytosol
Catalyst: CaMKII dodecamer:CALM1:4xCa2+, calcium/calmodulin-dependent protein kinase activity (active unit: CAMK2 dodecamer) (EC 2.7.11.17)
Binding of the complex of calcium and calmodulin (CALM1:4xCa2+) to CaMKII dodecamer, upon calcium influx through activated NMDA receptors, activates the kinase activity of CaMKII, leading to CaMKII autophosphorylation on threonine residue T286 (T286 in the alpha isoform of CaMKII corresponds to T287 in the beta isoforms of CaMKII). Autophosphorylation increases the affinity of CaMKII for calmodulin, but once autophosphorylated, CaMKII remains partially catalytically active even after dissociation of calmodulin (Schworer et al. 1986, Meyer et al. 1992).
Where:
  p-T286-CaMKII dodecamer:CALM1:4xCa2+ = complex of 12 CALM1:4xCa2+, p-T286-CAMK2 dodecamer
  p-T286-CAMK2 dodecamer = complex of 12 p-T286-CAMK2A,p-T287-CAMK2B,(p-T287-CAMK2D,p-T287-CAMK2G)
  p-T286-CAMK2A,p-T287-CAMK2B,(p-T287-CAMK2D,p-T287-CAMK2G) = any of p-T286-CAMK2A, p-T287-CAMK2B, p-T287-CAMK2D, p-T287-CAMK2G
  p-T286-CAMK2A: with O-phospho-L-threonine at 286
  p-T287-CAMK2B: with O-phospho-L-threonine at 287
  p-T287-CAMK2D: with O-phospho-L-threonine at 287
  p-T287-CAMK2G: with O-phospho-L-threonine at 287
References, PMID: 1317063, 3722161
Followed by: step 3
Leads on, in another pathway, to: CaMKII binds activated NMDA receptor (in Long-term potentiation)

(3) p-T287-CAMK2G:CALM1:4xCa2+ enters nucleus
Equation: p-T287-CAMK2G dodecamer:CALM1:4xCa2+ [cytosol] => p-T287-CAMK2G dodecamer:CALM1:4xCa2+ [nucleoplasm]
Activated by: p-T287-CAMK2B dodecamer:CALM1:4xCa2+ [cytosol]
Autophosphorylated, calmodulin-bound CaMKII-gamma (CAMK2G) translocates to the nucleus (Ma et al. 2014, Cohen et al. 2018). Translocation of CaMKII-gamma to the nucleus is positively regulated by activated CaMKII-beta through an unknown mechanism (Ma et al. 2014).
Where:
  p-T287-CAMK2G dodecamer:CALM1:4xCa2+ = complex of p-T287-CAMK2G dodecamer, 12 CALM1:4xCa2+
  p-T287-CAMK2G dodecamer = complex of 12 p-T287-CAMK2G
  p-T287-CAMK2B dodecamer:CALM1:4xCa2+ = complex of p-T287-CAMK2B dodecamer, CALM1:4xCa2+
  p-T287-CAMK2B dodecamer = complex of 12 p-T287-CAMK2B
References, PMID: 25303525, 29934532
Followed by: step 4

(4) Activated calmodulin dissociates from CaMKII-gamma
Equation: p-T287-CAMK2G dodecamer:CALM1:4xCa2+ => 12 CALM1:4xCa2+ + p-T287-CAMK2G dodecamer
Compartment: nucleoplasm
In the nucleus, activated calmodulin (CALM1:4xCa2+) dissociates from CaMKII-gamma (p-T287-CAMK2G dodecamer) (Ma et al. 2014, Cohen et al. 2018).
References, PMID: 25303525, 29934532
Followed by: step 9

(5) CaMKK binds activated calmodulin in the nucleus
Equation: CaMKK + CALM1:4xCa2+ => CaMKK:CALM1:4xCa2+
Compartment: nucleoplasm
Two isoforms of CaMKK, CAMKK1 (CaMKK alpha) and CAMKK2 (CaMKK beta) are expressed in the brain and involved in signaling downstream of the NMDA receptor (Schmitt et al. 2005, Mairet-Coello et al. 2013). CAMKK1 (Lee et al. 2010) and CAMKK2 (Kylarova et al. 2018) become catalytically active upon binding to the calcium-bound calmodulin (CALM1:4xCa2+). Calcium-bound calmodulin needs to translocate to the nucleus for CaMKK activation that precedes CAMK4 phosphorylation in glutamatergic neurons (Ma et al. 2014).
Where:
  CaMKK = any of CAMKK1, CAMKK2
  CaMKK:CALM1:4xCa2+ = complex of CaMKK, CALM1:4xCa2+
References, PMID: 30053538, 25303525, 20133723, 23583109, 15689566
Followed by: step 6

(6) CaMKK autophosphorylates in the nucleus
Equation: CaMKK:CALM1:4xCa2+ + ATP => ADP + p-CaMKK:CALM1:4xCa2+
Compartment: nucleoplasm
Catalyst: CaMKK:CALM1:4xCa2+, calcium/calmodulin-dependent protein kinase activity (EC 2.7.11.17)
Both isoforms of CaMKK, CAMKK1 (CaMKK-alpha) and CAMKK2 (CaMKK-beta) are fully activated upon autophosphorylation, which, under physiological conditions, takes places after binding to the Ca2+/calmodulin complex (CALM1:4xCa2+) (Okuno et al. 1997, Yamamori et al. 2004). While several autophosphorylation sites in both CAMKK1 and CAMKK2 have been reported, it is not clear whether these sites are calmodulin-dependent and physiologically relevant (Tokumitsu et al. 2011, Scott et al. 2015). CAMKK1 is negatively regulated by phosphorylation of S74 and T108 by PKA. Constitutive phosphorylation of CAMKK2 by GSK3B and CDK5 may be required to prevent calmodulin-independent phosphorylation (Green et al. 2011). Once activated, CaMKK phosphorylates CaMKIV in a Ca2+/Calmodulin dependent manner (Yamamori et al. 2004). Because of uncertain localization of CaMKKs (Nakamura et al. 1996, Sakagami et al. 2000, Nakamura et al. 2001, Kitani et al. 2003), CaMKK autophosphorylation may occur in the nucleus, or in the cytosol, or in both cellular compartments.
Where:
  p-CaMKK:CALM1:4xCa2+ = complex of p-CaMKK, CALM1:4xCa2+
  p-CaMKK = any of p-CAMKK1, p-CAMKK2
  p-CAMKK1: with phosphorylated residue
  p-CAMKK2: with phosphorylated residue
References, PMID: 8929978, 11223463, 21669867, 15591024, 21859090, 10651863, 12807427, 26395653, 9058207
Followed by: step 10

(7) CAMK4 binds KPNA2
Equation: CAMK4 + KPNA2 => CAMK4:KPNA2
Compartment: cytosol
CAMK4 (CaMKIV) forms a complex with KPNA2 (Importin alpha-1). Importin beta is not required for the formation of this complex, but interferes with CAMK4 binding to KPNA2 (Kotera et al. 2005).
Where:
  CAMK4:KPNA2 = complex of CAMK4, KPNA2
References, PMID: 15719015
Followed by: step 8

(8) CAMK4 enters the nucleus
Equation: CAMK4:KPNA2 [cytosol] => KPNA2 [nucleoplasm] + CAMK4 [nucleoplasm]
Activated by: ATP [cytosol]
CAMK4 (CaMKIV) entry into the nucleus is facilitated by importin alpha (KPNA2). Importin beta and RAN GTPase are not needed for CAMK4 nuclear import (Kotera et al. 2004). CAMK4 nuclear import requires functional kinase domain of CAMK4 (Lemrow et al. 2004) and ATP, but ATP hydrolysis is not needed (Kotera et al. 2005).
References, PMID: 14701808, 15719015
Followed by: step 9

(9) Calmodulin binds CAMK4
Equation: CAMK4 + CALM1:4xCa2+ => CAMK4:CALM1:4xCa2+
Compartment: nucleoplasm
CaMKIV (CAMK4) becomes fully activated after a three-step mechanism. In the first step, upon a transient increase in intracellular calcium, calcium-bound calmodulin (Ca2+/CaM) binds to its autoregulatory domain, which relieves intersteric inhibition (Chatila et al. 1996, Tokumitsu et al. 2004). In the second step, an activating protein kinase, calcium/calmodulin-dependent protein kinase kinase (CaMKK), binds to the Ca2+/CaM:CaMKIV complex and phosphorylates CaMKIV on a threonine residue in the activation loop (Chatila et al. 1996, Anderson et al. 1998, Tokumitsu et al. 2004). In the third step, CaMKK-phosphorylated CAMK4 autophosphorylates on two serine residues at the N-terminus (Chatila et al. 1996). After full activation by the three-step mechanism mentioned above, the activity of CaMKIV becomes autonomous and no longer requires bound Ca2+/CaM. This activity is required for CaMKIV-mediated transcriptional regulation. The CaMKIV-associated PP2A then dephosphorylates CaMKIV, thereby terminating autonomous activity and CaMKIV-mediated gene transcription.
Where:
  CAMK4:CALM1:4xCa2+ = complex of CAMK4, CALM1:4xCa2+
References, PMID: 9822657, 8702940, 15262966
Follows, from another pathway: Calcium binds calmodulin (in Inactivation, recovery and regulation of the phototransduction cascade)
Followed by: step 10

(10) CaMKK phosphorylates CAMK4
Equation: CAMK4:CALM1:4xCa2+ + ATP => ADP + p-T200-CAMK4:CALM1:4xCa2+
Compartment: nucleoplasm
Catalyst: p-CaMKK:CALM1:4xCa2+, calcium/calmodulin-dependent protein kinase activity (EC 2.7.11.17)
Activated CaMKKs, CAMKK1 (CaMKK-alpha) and CAMKK2 (CaMKK-beta), phosphorylate calmodulin-bound CAMK4 (CaMKIV) on evolutionarily conserved threonine residue T200 (Chatila et al. 1996, Anderson et al. 1998, Tokumitsu et al. 2004).
Where:
  p-T200-CAMK4:CALM1:4xCa2+ = complex of p-T200-CAMK4, CALM1:4xCa2+
  p-T200-CAMK4: with O-phospho-L-threonine at 200
References, PMID: 9822657, 8702940, 15262966
Followed by: step 11

(11) CAMK4 autophosphorylates
Equation: p-T200-CAMK4:CALM1:4xCa2+ + ATP => ADP + p-S12.S13,T200-CAMK4:CALM1:4xCa2+
Compartment: nucleoplasm
Catalyst: p-T200-CAMK4:CALM1:4xCa2+, calcium/calmodulin-dependent protein kinase activity (EC 2.7.11.17)
Autophosphorylation of the N-terminal serine residues, S12 and S13, of CAMK4 is required for full activation after Ca2+/calmodulin binding and phosphorylation of the Ca2+/calmodulin-bound enzyme on threonine residue T200 by a Ca2+/calmodulin-dependent protein kinase kinase (CAMKK1 or CAMKK2) (Chatila et al. 1996).
Where:
  p-S12.S13,T200-CAMK4:CALM1:4xCa2+ = complex of CALM1:4xCa2+, p-S12,S13,T200-CAMK4
  p-S12,S13,T200-CAMK4: with O-phospho-L-serine at 12, O-phospho-L-serine at 13, O-phospho-L-threonine at 200
References, PMID: 8702940
Followed by: step 12

(12) CaMK4 phosphorylates CREB1
Equation: ATP + CREB1 => ADP + p-S133-CREB1
Compartment: nucleoplasm
Catalyst: p-S12.S13,T200-CAMK4:CALM1:4xCa2+, calcium/calmodulin-dependent protein kinase activity (EC 2.7.11.17)
The cAMP-responsive element binding protein (CREB), a key regulator of gene expression, is activated by phosphorylation on Ser-133. Several different protein kinases possess the capability of driving this phosphorylation, making it a point of convergence for multiple intracellular signaling cascades. Work in neurons has indicated that physiologic synaptic stimulation recruits a fast calmodulin kinase IV (CaMKIV)-dependent pathway that dominates early signaling to CREB. Activated CaMKIV (CAMK4) phosphorylates CREB1 at S133, thereby initiating the transcription of CREB1-regulated set of genes, leading to protein synthesis and long lasting changes that underlie synaptic plasticity.
Where:
  p-S133-CREB1: with O-phospho-L-serine at 133
References, PMID: 19001277
Followed by: step 13
Leads on, in another pathway, to: PPARGC1A gene produces PPARGC1A (in Transcriptional activation of mitochondrial biogenesis)

(13) Dimerization of p-S133-CREB1
Equation: 2 p-S133-CREB1 => phospho-CREB dimer
Compartment: nucleoplasm
Based on studies in rat cells, activation of CREB1 by phosphorylation at serine residue S133 induces formation of CREB1 homodimers which are able to bind DNA (Yamamoto et al. 1988). The DNA binding and dimerization domains reside in the C-terminal region of CREB1 (Yun et al. 1990).
Where:
  phospho-CREB dimer = complex of 2 p-S133-CREB1
References, PMID: 2900470, 2146495
Follows, from another pathway: Phosphorylation of CREB1 by ribosomal protein S6 kinases (RSKs) (in CREB1 phosphorylation through NMDA receptor-mediated activation of RAS signaling); PKA phosphorylates CREB1 (in CREB1 phosphorylation through the activation of Adenylate Cyclase); MSK1 activates CREB (in NCAM signaling for neurite out-growth); SGK phosphorylates CREB1 (in NGF-stimulated transcription); AKT phosphorylates CREB1 (in Estrogen-dependent nuclear events downstream of ESR-membrane signaling)
Leads on, in another pathway, to: p-S133-CREB1 binds MIR132 gene promoter (in Regulation of MECP2 expression and activity); p-S133 CREB1 dimer binds the CCND1 promoter (in Estrogen-dependent nuclear events downstream of ESR-membrane signaling); Phospho-CREB1 binds the promoter of the CEBPB gene (in Transcriptional regulation of granulopoiesis)

Members (10): CALM1, CAMK2A, CAMK2B, CAMK2D, CAMK2G, CAMK4, CAMKK1, CAMKK2, CREB1, KPNA2